Nrdc (MGI:MGI:1201386)
GO-CAM causal activity model. Organism: Mus musculus.

Annotated activities:
- Nrdc has peptidase activity [PMID 15809022]
- Nrdc has protein binding [PMID 15809022]
Other statements:
- Nrdc (located in mitochondrion) [PMID 18614015]